Organism: Homo sapiens
EC: 6.5.1.8
Specific function: Catalytic subunit of the tRNA-splicing ligase complex that acts by directly joining spliced tRNA halves to mature-sized tRNAs by incorporating the precursor-derived splice junction phosphate into the mature tRNA as a canonical 3',5'-phosphodiester. May act as a RNA ligase with broad substrate specificity, and may function toward other RNAs.
Domains: UPF0027 (PF01139)

Reactions:
Adenosine triphosphate + (ribonucleotide)(n) + (ribonucleotide)(m) = Adenosine monophosphate + Pyrophosphate + (ribonucleotide)(n + m) (experimental data)

Associated metabolites:
Adenosine triphosphate; Adenosine monophosphate; Pyrophosphate

Gene Ontology:
Biological process: cell-matrix adhesion; substrate adhesion-dependent cell spreading; tRNA splicing, via endonucleolytic cleavage and ligation
Cellular component: cytoplasm; tRNA-splicing ligase complex
Molecular function: ATP binding; metal ion binding; RNA ligase (ATP) activity

Protein: tRNA-splicing ligase RtcB homolog (gene C22orf28, UniProt Q9Y3I0, HMDBP11927, locus 22q12)